4 hydroxyphenylacetate catabolism in Escherichia coli UMN026
Subsystem of iECUMN_1333, a genome-scale metabolic model of Escherichia coli UMN026. It holds 9 reactions and 8 genes.

reaction | equation | compartment | EC | gene rule | PMID
4 hydroxyphenylacetate 3 monooxygenase nadh | 4-Hydroxyphenylacetate + H+ + NADH + O2 -> 3-4-Dihydroxyphenylacetate + H2O + NAD+ | cytosol | 1.14.14.9 | hpaC or hpaB | -
3 4 dihydroxyphenylacetate 2 3 dioxygenase | 3-4-Dihydroxyphenylacetate + O2 -> 2-Hydroxy-5-carboxymethylmuconate-Semialdehyde + H+ | cytosol | 1.13.11.15 | hpaD | -
4 carboxy 2 hydroxymuconate 6 semialdehyde dehydrogenase | 2-Hydroxy-5-carboxymethylmuconate-Semialdehyde + H2O + NAD+ -> 5-Carboxymethyl-2-hydroxymuconate + 2 H+ + NADH | cytosol | 1.1.1.312, 1.2.1.60 | hpaE | -
5 carboxymethyl 2 hydroxymuconate delta isomerase | 5-Carboxymethyl-2-hydroxymuconate -> 5-Carboxy-2-oxohept-3-enedioate | cytosol | 5.3.3.10 | hpaF | -
5 carboxy 2 oxohept 3 enedioate decarboxylation | 5-Carboxy-2-oxohept-3-enedioate + H+ -> 2-Hydroxyhepta-2-4-dienedioate + CO2 | cytosol | - | hpaG | -
2hh24dd hydratase | 2-Hydroxyhepta-2-4-dienedioate + H2O -> 4-Hydroxy-2-ketopimelate | cytosol | - | hpaH | -
4h2kpi Lyase | 4-Hydroxy-2-ketopimelate -> Pyruvate + Succinic semialdehyde | cytosol | 4.1.2.52 | hpaI | -
4 hydroxyphenylacetate 3 monooxygenase FADH2 | 4-Hydroxyphenylacetate + FADH2 + O2 -> 3-4-Dihydroxyphenylacetate + FAD + H2O | cytosol | 1.14.14.9 | hpaB | -
FAD reductase | FAD + H+ + NADH -> FADH2 + NAD+ | cytosol | 1.5.1.37, 1.5.1.36, 1.5.1.45 | hpaC | -